MNXR161667: Phospholipid: diacylglycerol acyltransferase (14:0/20:5(5Z,8Z,11Z,14Z,17Z)/16:1(9Z))

Reaction: 1,2-Diacyl-sn-glycerol(14:0/20:5(5Z,8Z,11Z,14Z,17Z)) + Phosphatidylcholine(18:2(9Z,12Z)/16:1(9Z)) = 1-18:2(9Z,12Z)-2-lysophosphatidylcholine + Triacylglycerol (14:0/20:5(5Z,8Z,11Z,14Z,17Z)/16:1(9Z))
Not balanced or not checked.
Compounds:
- 1,2-Diacyl-sn-glycerol(14:0/20:5(5Z,8Z,11Z,14Z,17Z)) (MNXM1091508; biggM:12dgr140205n3)
- Phosphatidylcholine(18:2(9Z,12Z)/16:1(9Z)) (MNXM1093780; biggM:pc182n61619Z)
- 1-18:2(9Z,12Z)-2-lysophosphatidylcholine (MNXM1091653; biggM:1agpc182)
- Triacylglycerol (14:0/20:5(5Z,8Z,11Z,14Z,17Z)/16:1(9Z)) (MNXM1094164; biggM:tag140205n31619Z)

The same reaction in each source database:
- BiGG PLDAGAT_MYRS_EPA_HDE_PC_8_c (Phospholipid: diacylglycerol acyltransferase (14:0/20:5(5Z,8Z,11Z,14Z,17Z)/16:1(9Z))): 1-18:2(9Z,12Z)-2-lysophosphatidylcholine + Triacylglycerol (14:0/20:5(5Z,8Z,11Z,14Z,17Z)/16:1(9Z)) = 1,2-Diacyl-sn-glycerol(14:0/20:5(5Z,8Z,11Z,14Z,17Z)) + Phosphatidylcholine(18:2(9Z,12Z)/16:1(9Z))
